Proteasomal Pup-dependent pathway in Mycolicibacterium smegmatis (strain ATCC 700084 / mc(2)155) (Mycobacterium smegmatis)

Class: Protein degradation

Member: Pup deamidase/depupylase, gene dop (MSMEG_3897), UniProt A0QZ49, EC 3.4.-.-, 3.5.1.119
  [prokaryotic ubiquitin-like protein]-C-terminal-L-glutamine + H2O = [prokaryotic ubiquitin-like protein]-C-terminal-L-glutamate + NH4(+) [RHEA:47952] PMID:20025664
  Cofactors: ATP
  Function: Specifically catalyzes the deamidation of the C-terminal glutamine of the prokaryotic ubiquitin-like protein Pup to glutamate, thereby rendering Pup competent for conjugation. Probably also displays depupylase (DPUP) activity, removing conjugated Pup from target proteins; thus may be involved in the recycling of Pup and may function similarly to deubiquitinases (DUBs) in eukaryotes to prevent or promote proteasomal degradation of certain proteins.
Member: Proteasome-associated ATPase, gene mpa (MSMEG_3902), UniProt A0QZ54
  Function: ATPase which is responsible for recognizing, binding, unfolding and translocation of pupylated proteins into the bacterial 20S proteasome core particle. May be essential for opening the gate of the 20S proteasome via an interaction with its C-terminus, thereby allowing substrate entry and access to the site of proteolysis. Thus, the C-termini of the proteasomal ATPase may function like a 'key in a lock' to induce gate opening and therefore regulate proteolysis.
  Evidence for the pathway: by sequence model
Member: Pup--protein ligase, gene pafA (MSMEG_3890), UniProt A0QZ42, EC 6.3.1.19
  ATP + [prokaryotic ubiquitin-like protein]-L-glutamate + [protein]-L-lysine = ADP + phosphate + N(6)-([prokaryotic ubiquitin-like protein]-gamma-L-glutamyl)-[protein]-L-lysine. PMID:20025664
Member: Proteasome subunit alpha, gene prcA (MSMEG_3894), UniProt A0QZ46
  Regulation: The formation of the proteasomal ATPase ARC-20S proteasome complex, likely via the docking of the C-termini of ARC into the intersubunit pockets in the alpha-rings, may trigger opening of the gate for substrate entry. Interconversion between the open-gate and close-gate conformations leads to a dynamic regulation of the 20S proteasome proteolysis activity (By similarity). PPS auto-regulates its own activity via pupylation and degradation of its components (PubMed:24986881). Peptidolytic activity is inhibited by N-acetyl-Leu-Leu-norleucinal (Ac-LLnL) in vitro (PubMed:9282749).
  Location: Cytoplasm
  Function: Component of the proteasome core, a large protease complex with broad specificity involved in protein degradation. The M.smegmatis proteasome is able to cleave oligopeptides after hydrophobic residues, thus displaying chymotrypsin-like activity. In complex with the ATPase Mpa, degrades protein targets conjugated to a prokaryotic ubiquitin-like protein (Pup). Identified substrates of the M.smegmatis proteasome are the pupylated SodA and Ino1 proteins (PubMed:19028679). The Pup-proteasome system (PPS) is essential for survival under starvation; PPS likely functions to recycle amino acids under nitrogen starvation, thereby enabling the cell to maintain basal metabolic activities (PubMed:24986881).
  Evidence for the pathway: by sequence model
Member: Proteasome subunit beta, gene prcB (MSMEG_3895), UniProt A0QZ47, EC 3.4.25.1
  Cleavage of peptide bonds with very broad specificity. PMID:19028679, PMID:9282749
  Regulation: The formation of the proteasomal ATPase ARC-20S proteasome complex, likely via the docking of the C-termini of ARC into the intersubunit pockets in the alpha-rings, may trigger opening of the gate for substrate entry. Interconversion between the open-gate and close-gate conformations leads to a dynamic regulation of the 20S proteasome proteolysis activity (By similarity). PPS auto-regulates its own activity via pupylation and degradation of its components (PubMed:24986881). Peptidolytic activity is inhibited by N-acetyl-Leu-Leu-norleucinal (Ac-LLnL) in vitro (PubMed:9282749).
  Location: Cytoplasm
  Function: Component of the proteasome core, a large protease complex with broad specificity involved in protein degradation. The M.smegmatis proteasome is able to cleave oligopeptides after hydrophobic residues, thus displaying chymotrypsin-like activity. In complex with the ATPase Mpa, degrades protein targets conjugated to a prokaryotic ubiquitin-like protein (Pup). Among the identified substrates of the M.smegmatis proteasome are the pupylated SodA and Ino1 proteins (PubMed:19028679). The Pup-proteasome system (PPS) is essential for survival under starvation; PPS likely functions to recycle amino acids under nitrogen starvation, thereby enabling the cell to maintain basal metabolic activities (PubMed:24986881).
  Evidence for the pathway: by sequence model
Member: Prokaryotic ubiquitin-like protein Pup, gene pup (MSMEG_3896), UniProt A0QZ48
  Function: Protein modifier that is covalently attached to lysine residues of substrate proteins, thereby targeting them for proteasomal degradation. The tagging system is termed pupylation. Among the identified substrates are the SodA and Ino1 proteins.
